Organism: Homo sapiens

Receptors in cell-cell communication lists:
OXGR1 (2-oxoglutarate receptor 1): listed by Pavlicev 2017

Ligand: IDH1
Protein name: Isocitrate dehydrogenase [NADP] cytoplasmic